Pathway figure: Central illustration
Paper: Novel Targets Regulating the Role of Endothelial Cells and Angiogenesis after Infarction: A RNA Sequencing Analysis. María Ortega, et al. Int J Mol Sci. 2023 Nov;24(21). PMC10649670, F6
Possible Homo sapiens genes, matched automatically to the figure's text: SCG2, BMP4, VEGFD, XBP1, CCL2, CCR3, ITGB3, ADM2, CCL24, CXCR2, PGF, CXCR3, SPARC, THBS1, ADAMTS1, ADAMTS9, CXCL10

Caption: Central illustration. The transcriptomic level of the genes participating in EC apoptosis (via the extrinsic and intrinsic pathways) increases up to day 3 after ischemia onset, whereas EC proliferation occurs from day 3 onwards. In terms of angiogenesis modulation, the BPs implicated in new vessel formation are overrepresented as early as ischemia onset, while the mechanisms aiming at inhibiting this process are detected from day 3 onwards. Image created with BioRender.com, accessed on 13 September 2023.
